Pathway figure: Origins of myofibroblasts in renal fibrosis
Paper: Renal Inflammation and Fibrosis: A Double-edged Sword. Laurence M. Black, et al. J Histochem Cytochem. 2019 Sep;67(9):663-681. PMC6713973, Figure 3
Candidate Homo sapiens genes, from OCR of the figure and alias matching: PDGFB, PDGFA, PDGFC, PDGFD, TGFB1, TGFB2, TGFB3

Caption: Origins of myofibroblasts in renal fibrosis. Many renal cell types can differentiate into myofibroblasts during fibrosis in response to various stimuli, including fibroblasts, pericytes, fibrocytes, endothelial cells, macrophages, and tubular cells. Abbreviations: TGF-β, transforming growth factor-β; Hh/Gli, Hedgehog/GLI signaling pathway; CTGF, connective tissue growth factor; PDGF, platelet-derived growth factor; EndoMT, endothelial-to-mesenchymal transition; MMT, macrophage-to-myofibroblast transition; EMT, epithelial-to-mesenchymal transition; α-SMA, α-smooth muscle actin.
